An enzyme

[Reaction]
* geranylgeranyl diphosphate = (+)-copalyl diphosphate

[Reactions in KEGG]
* Geranylgeranyl diphosphate <=> Copalyl diphosphate (R06298)

[Substrates]
* geranylgeranyl diphosphate

[Products]
* (+)-copalyl diphosphate

[Pathways]
* Diterpenoid biosynthesis (map00904)
* Metabolic pathways (map01100)
* Biosynthesis of secondary metabolites (map01110)

This enzyme is copalyl diphosphate synthase.
EC 5.5.1.12
Class: Isomerases > Intramolecular lyases > Intramolecular lyases (only sub-subclass identified to date)
Systematic name: (+)-copalyl-diphosphate lyase (ring-opening)
Also called: (+)-copalyl-diphosphate lyase (decyclizing)

[Comment]
* In some plants, such as Salvia miltiorrhiza, this enzyme is monofunctional. In other plants this activity is often a part of a bifunctional enzyme. For example, in Selaginella moellendorffii this activity is catalysed by a bifunctional enzyme that also catalyses EC 4.2.3.131, miltiradiene synthase, while in the tree Abies grandis (grand fir) it is catalysed by a bifunctional enzyme that also catalyses EC 4.2.3.18, abietadiene synthase.

[Orthologs]
* levopimaradiene/copalyl diphosphate synthase (TPS-LAS, LPS, K14041)
* phyllocladan-16alpha-ol/copalyl diphosphate synthase (DC1, K20514)
* isopimara-7,15-diene synthase /copalyl diphosphate synthase (TPS-ISO, K14042)
* copalyl diphosphate synthase (CPS, K28987)
* abietadiene/neoabietadiene/copalyl diphosphate synthase (AG22, K12927)
* miltiradiene synthase / copalyl diphosphate synthase (MDS, K18113)
* levopimaradiene/neoabietadiene/copalyl diphosphate synthase (LPS, K19571)

[History]
* EC 5.5.1.12 created 2002, modified 2012

[References]
* Peters RJ1 et al. Bifunctional abietadiene synthase: free diffusive transfer of the (+)-copalyl diphosphate intermediate between two distinct active sites. J Am Chem Soc 123:8974-8 (2001) PMID:11552804
* Sugai Y et al. Enzymatic (13)C labeling and multidimensional NMR analysis of miltiradiene synthesized by bifunctional diterpene cyclase in Selaginella moellendorffii. J Biol Chem 286:42840-7 (2011) PMID:22027823
* Peters RJ and Croteau RB. Abietadiene synthase catalysis: mutational analysis of a prenyl diphosphate ionization-initiated cyclization and rearrangement. Proc Natl Acad Sci U S A 99:580-4 (2002) PMID:11805316
* Ravn MM et al. Mechanism of abietadiene synthase catalysis: stereochemistry and stabilization of the cryptic pimarenyl carbocation intermediates. J Am Chem Soc 124:6998-7006 (2002) PMID:12059223
* Peters RJ and Croteau RB. Abietadiene synthase catalysis: conserved residues involved in protonation-initiated cyclization of geranylgeranyl diphosphate to (+)-copalyl diphosphate. Biochemistry 41:1836-42 (2002) PMID:11827528
